Enzyme: NLK (nemo like kinase)
Organism: Homo sapiens
Source: iPTMnet

Substrates (phosphorylation sites) (10):
- TCF7L2 (transcription factor 7 like 2): T201 (neXtProt); T212 (neXtProt); T201 (SIGNOR); T212 (SIGNOR); T201 (UniProt); T212 (UniProt); PMID 12556497
- SMAD4 (SMAD family member 4): S138 (neXtProt); T9 (neXtProt); PMID 19690946
- LEF1 (lymphoid enhancer binding factor 1): S166 (HPRD); T155 (HPRD); S166 (neXtProt); T155 (neXtProt); S166 (SIGNOR); T155 (SIGNOR); S166 (UniProt); T155 (UniProt); PMID 12556497
- NLK (nemo like kinase): T298 (UniProt); PMID 19369195
- RPTOR (regulatory associated protein of MTOR complex 1): S863 (UniProt); PMID 16964243
- YAP1 (Yes1 associated transcriptional regulator): S128 (RLIMS-P); PMID 27979971
- PXN (paxillin): S126 (neXtProt); PMID 19840224
- SETDB1 (SET domain bifurcated histone lysine methyltransferase 1): T976 (neXtProt); PMID 17952062
- STAT3 (signal transducer and activator of transcription 3): S727 (neXtProt); S727 (SIGNOR); S727 (UniProt); PMID 15004007, 15764709, 17563747, 12763138
- MEF2A (myocyte enhancer factor 2A): T312 (UniProt); PMID 10330143
